Reaction: a 2-methoxy-6-(all-trans-polyprenyl)benzene-1,4-diol + AH2 + CO2 + 3-phenylpyruvate = a 2-methoxy-6-(all-trans-polyprenyl)phenol + A + prephenate
Not balanced or not checked.
Compounds:
- a 2-methoxy-6-(all-trans-polyprenyl)benzene-1,4-diol (MNXM1088776; rheaP:10858)
- AH2 (MNXM1105763; chebi:17499), H4*, charge 0, SMILES [H][*]([H])([H])[H]
- CO2 (MNXM13; chebi:16526), CO2, charge 0, SMILES O=C=O
- 3-phenylpyruvate (MNXM730221; chebi:18005), C9H7O3, charge -1, SMILES O=C([O-])C(=O)CC1=CC=CC=C1
- a 2-methoxy-6-(all-trans-polyprenyl)phenol (MNXM1088965; rheaP:9551)
- A (MNXM35; chebi:13193), H4*, charge 0, SMILES [H][*]([H])([H])[H]
- prephenate (MNXM737312; chebi:29934), C10H8O6, charge -2, SMILES O=C([O-])C(=O)C[C@]1(C(=O)[O-])C=C[C@@H](O)C=C1

The same reaction in each source database:
- Rhea: a 2-methoxy-6-(all-trans-polyprenyl)phenol + prephenate + A + H(+) = a 2-methoxy-6-(all-trans-polyprenyl)benzene-1,4-diol + 3-phenylpyruvate + AH2 + CO2

Names: 2-(all-trans-polyprenyl)phenol 6-hydroxylase (prephenate)
EC numbers: 1.97.1.15 (2-(all-trans-polyprenyl)phenol 6-hydroxylase (prephenate))
Source identifiers: Rhea 81679
MetaNetX MNXR203405
